Siderophore biosynthesis in Homo sapiens (Human)

Class: Siderophore biosynthesis

Member: Dehydrogenase/reductase SDR family member 6, gene BDH2, UniProt Q9BUT1, EC 1.1.1.-, 1.1.1.30, 1.1.1.104
  4-oxo-L-proline + NADH + H(+) => cis-4-hydroxy-L-proline + NAD(+) [RHEA:13601] PMID:35150746
  (R)-3-hydroxybutanoate + NAD(+) = acetoacetate + NADH + H(+) [RHEA:20521] PMID:16380372
  Location: Cytoplasm
  Function: NAD(H)-dependent dehydrogenase/reductase with a preference for cyclic substrates (By similarity) (PubMed:35150746). Catalyzes stereoselective conversion of 4-oxo-L-proline to cis-4-hydroxy-L-proline, likely a detoxification mechanism for ketoprolines (PubMed:35150746). Mediates the formation of 2,5-dihydroxybenzoate (2,5-DHBA), a siderophore that chelates free cytoplasmic iron and associates with LCN2, thereby regulating iron transport and homeostasis while protecting cells against free radical-induced oxidative stress. The iron-siderophore complex is imported into mitochondria, providing an iron source for mitochondrial metabolic processes in particular heme synthesis (By similarity). May act as a 3-hydroxybutyrate dehydrogenase (PubMed:16380372).
  Evidence for the pathway: by similarity
